Pathway: Antifungal biosynthesis
Organism: Pseudomonas aeruginosa (strain ATCC 15692 / DSM 22644 / CIP 104116 / JCM 14847 / LMG 12228 / 1C / PRS 101 / PAO1)

Class: Antifungal biosynthesis

Member: Pyochelin synthase PchD, gene pchD (PA4228), UniProt Q9HWG3, EC 6.2.1.61
  salicylate + holo-[ACP] + ATP => salicyl-[ACP] + AMP + diphosphate [RHEA:61648]
  Function: Involved in the biosynthesis of the siderophore pyochelin (PubMed:8982005). Specifically adenylates salicylate and loads it onto the holo form of PchE via a thioester linkage to the phosphopanthetheine moiety (By similarity). Is also involved in the synthesis of the antifungal antibiotic dihydroaeruginoic acid (Dha or hydroxyphenyl-thiazolinyl-carboxylate), a precursor of pyochelin (PubMed:8982005).
  Evidence for the pathway: experimental (PMID:8982005)
Member: Pyochelin synthetase PchE, gene pchE (PA4226), UniProt G3XCV2, EC 6.2.1.69
  holo-[peptidyl-carrier protein] + L-cysteine + ATP => L-cysteinyl-[peptidyl-carrier protein] + AMP + diphosphate [RHEA:61680] PMID:9846750
  Cofactors: pantetheine 4'-phosphate
  Evidence for the pathway: experimental (PMID:11208777, PMID:9846750)
